# Osteopathia striata with cranial sclerosis
KEGG disease H00444
Category: Congenital malformation

Osteopathia striata with cranial sclerosis (OSCS) is a bone dysplasia characterized by longitudinal striations in the metaphyseal region of the long bones and sclerosis of the craniofacial bones. The condition is X-linked dominant. Germline mutations in WTX gene cause OSCS through increased osteoblast activity.

Genes:
- FAM123B (APC membrane recruitment protein 1)

Classification:
- Human diseases > Congenital malformations > Congenital malformations of the musculoskeletal system
- Human diseases in ICD-11 classification > 20 Developmental anomalies > Multiple developmental anomalies or syndromes > LD24  Syndromes with skeletal anomalies as a major feature

Cross-references:
- ICD-11: LD24.1Y
- ICD-10: Q78.8
- MeSH: C536053
- OMIM: 300373

References:
- Perdu B et al. Osteopathia striata with cranial sclerosis owing to WTX gene defect. J Bone Miner Res 25:82-90 (2010) doi:10.1359/jbmr.090707
- Bueno AL et al. Severe malformations in males from families with osteopathia striata with cranial sclerosis. Clin Genet 54:400-5 (1998) PMID:9842992
- Jenkins ZA et al. Germline mutations in WTX cause a sclerosing skeletal dysplasia but do not predispose to tumorigenesis. Nat Genet 41:95-100 (2009) doi:10.1038/ng.270
